Pathway: L-histidine degradation into L-glutamate
Organism: Burkholderia orbicola (strain AU 1054)

Class: Amino-acid degradation

Sub-pathway: N-formimidoyl-L-glutamate from L-histidine
Step 1 of 3: Histidine ammonia-lyase, gene hutH (Bcen_5905), UniProt Q1BHY5, EC 4.3.1.3
  L-histidine = trans-urocanate + NH4(+) [RHEA:21232]
  Location: Cytoplasm
  Evidence for the pathway: by sequence model
Step 3 of 3: Imidazolonepropionase, gene hutI (Bcen_5909), UniProt Q1BHY1, EC 3.5.2.7
  4-imidazolone-5-propanoate + H2O = N-formimidoyl-L-glutamate [RHEA:23660]
  Cofactors: Zn(2+), Fe(3+)
  Location: Cytoplasm
  Evidence for the pathway: by sequence model
